# APOC3
Organism: Homo sapiens
Identifier: P02656
Protein name: Apolipoprotein C-III

Regulation collected from pathway and interaction resources:
- HNF4A (Hepatocyte nuclear factor 4-alpha) acts on APOC3 [SPIKE; PMID 2279702, 7984419]
- RARA (Retinoic acid receptor alpha) acts on APOC3 [SPIKE; PMID 16081280]
- Signalling regulators without a cited paper, each activates APOC3: ABCA1, APOA5, APOC2, LPL, PPARA, RXRA, RXRB, RXRG [Wang]
- HNF4A (Hepatocyte nuclear factor 4-alpha) induces transcription of APOC3 [ARACNe-GTEx, DoRothEA-A, ENCODE-proximal, ExTRI, GEREDB, IntAct, NTNU.Curated, ORegAnno, PAZAR, TRRUST, DoRothEA confidence A; PMID 11229886, 11802721, 11839757, 12454280, 12631740, 1312668, 1639815, 16584384, 16771709, 20516075, 22197810, 2279702, 7640286, 7984419, 8760876, 9012660, 9366246, 9760243]
- PPARA (Peroxisome proliferator-activated receptor alpha) represses transcription of APOC3 [ExTRI, KEGG, NTNU.Curated, RegNetwork, TRED, TRRUST, DoRothEA confidence A; PMID 10494028, 11007963, 9209702, 9226459]
- NR0B2 (Nuclear receptor subfamily 0 group B member 2) induces transcription of APOC3 [ExTRI, TRRUST; PMID 15637110, 20516075, 22197810]
- NR1D1 (Nuclear receptor subfamily 1 group D member 1) represses transcription of APOC3 [ExTRI, NTNU.Curated; PMID 12021280, 12454280, 17892483]
- SMAD4 (SMAD family member 4) induces transcription of APOC3 [ExTRI, GEREDB, NTNU.Curated, TFactS, TRRUST, DoRothEA confidence A; PMID 10995777, 11229886, 16771709]
- SP1 (Transcription factor Sp1) induces transcription of APOC3 [ENCODE-proximal, ExTRI, NTNU.Curated, TRRUST, DoRothEA confidence D; PMID 11802721, 7640286, 9012660]
- JUN (Transcription factor Jun) induces transcription of APOC3 [ExTRI, GEREDB, TRRUST, DoRothEA confidence D; PMID 11229886, 9760243]
- NR1D2 (Nuclear receptor subfamily 1 group D member 2) represses transcription of APOC3 [GEREDB, NTNU.Curated; PMID 17892483, 17996965]
- NR2F1 (COUP transcription factor 1) represses transcription of APOC3 [DoRothEA-A, HTRI, HTRIdb, JASPAR, TFactS, TRRD, TRRUST, DoRothEA confidence A; PMID 1639815, 7640286]
- RARA (Retinoic acid receptor alpha) induces transcription of APOC3 [ExTRI, GEREDB, PAZAR, TFactS, DoRothEA confidence D; PMID 9691099, 9893992]
- SMAD3 (SMAD family member 3) induces transcription of APOC3 [ExTRI, GEREDB, NTNU.Curated, TFactS, TRRUST, DoRothEA confidence A; PMID 10995777, 11229886]
- ATF2 (Cyclic AMP-dependent transcription factor ATF-2) induces transcription of APOC3 [ExTRI, GEREDB, RegNetwork, TRED, TRRUST, DoRothEA confidence A; PMID 9760243]
- CEBPA (CCAAT/enhancer-binding protein alpha) induces transcription of APOC3 [DoRothEA-A, ORegAnno, PAZAR, DoRothEA confidence A; PMID 2161843]
- FOXO1 (Forkhead box protein O1) induces transcription of APOC3 [ExTRI, NTNU.Curated, Pavlidis2021; PMID 15546000]
- FOXP3 (Forkhead box protein P3) induces transcription of APOC3 [ExTRI, NTNU.Curated; PMID 7918435]
- HDAC1 (Histone deacetylase 1) represses transcription of APOC3 [TRRUST; PMID 20516075]
- HDAC3 (Histone deacetylase 3) induces transcription of APOC3 [TRRUST; PMID 20516075]
- HNF1A (Hepatocyte nuclear factor 1-alpha) represses transcription of APOC3 [ExTRI, NTNU.Curated; PMID 8290348]
- NCOA1 (Nuclear receptor coactivator 1) induces transcription of APOC3 [ExTRI, SIGNOR; PMID 16891307]
- NR2F2 (COUP transcription factor 2) induces transcription of APOC3 [ExTRI, TFe, DoRothEA confidence A; PMID 1639815]
- NR2F6 (Nuclear receptor subfamily 2 group F member 6) induces transcription of APOC3 [ExTRI, TRRUST, DoRothEA confidence D; PMID 1639815]
- PPARGC1A (Peroxisome proliferator-activated receptor gamma coactivator 1-alpha) induces transcription of APOC3 [SIGNOR, TRRUST; PMID 16891307]
- RXRA (Retinoic acid receptor RXR-alpha) induces transcription of APOC3 [ENCODE-proximal, TFactS; PMID 9691099]
- USF1 (Upstream stimulatory factor 1) induces transcription of APOC3 [DoRothEA-A, ExTRI, NTNU.Curated, ORegAnno, RegNetwork, TRED, DoRothEA confidence A; PMID 11839757]
- Transcription factors without a cited paper, each regulates transcription of APOC3: RXRG [HOCOMOCO, KEGG, DoRothEA confidence C]

Intercellular roles and location: ecm, extracellular, intracellular, ligand, secreted